MNXR116062: L-Tyrosine, L-Dopa:Oxygen Oxidoreductase

Reaction: L-dopaquinone (MNXM729106) + H2O (WATER) = O2 (MNXM735438) + L-tyrosine (MNXM76)
Mass and charge balanced.
Compounds:
- L-dopaquinone (MNXM729106; chebi:57924), C9H9NO4, charge 0, SMILES [NH3+][C@@H](CC1=CC(=O)C(=O)C=C1)C(=O)[O-]
- H2O (WATER; mnx:WATER), H2O, charge 0, SMILES [H]O[H]
- O2 (MNXM735438; chebi:15379), O2, charge 0, SMILES O=O
- L-tyrosine (MNXM76; chebi:58315), C9H11NO3, charge 0, SMILES [NH3+][C@@H](CC1=CC=C(O)C=C1)C(=O)[O-]
EC numbers: 1.10.3.1 (catechol oxidase); 1.14.18.1 (tyrosinase)

The same reaction in each source database:
- BiGG HMR_6874 (L-Tyrosine, L-Dopa:Oxygen Oxidoreductase): H2O H2O + L-dopaquinone = O2 O2 + L-Tyrosine
- MetaCyc MONOPHENOL-MONOOXYGENASE-RXN: L-tyrosine + dioxygen => dopaquinone + H2O
- Rhea 18117: L-tyrosine + O2 = L-dopaquinone + H2O
- SABIO-RK 13495: L-Tyrosine + O2 = H2O + Dopaquinone
- ModelSEED rxn01497 (L-Tyrosine,L-dopa:oxygen oxidoreductase; N-acetyl-6-hydroxytryptophan oxidase; R02078; catechol oxidase; catecholase; chlorogenic acid oxidase; chlorogenic oxidase; cresolase; diphenol oxidase; dopa oxidase; monophenol dihydroxyphenylalanine:oxygen oxidoreductase; monophenol monooxidase; monophenol monooxygenase; monophenol oxidase; monophenol, dihydroxy-L-phenylalanine oxygen oxidoreductase; monophenol,L-dopa:oxygen oxidoreductase; monophenolase; o-diphenol oxidase; o-diphenol oxidoreductase; o-diphenol:O2 oxidoreductase; o-diphenol:oxygen oxidoreductase; o-diphenolase; phenol oxidase; phenolase; polyaromatic oxidase; polyphenol oxidase; polyphenolase; pyrocatechol oxidase; tyrosinase; tyrosine-dopa oxidase): O2 + L-Tyrosine = H2O + Dopaquinone
- VMH HMR_6874: O2 + L-tyrosine => Water + L-dopaquinone
